Pericytes of the neurovascular unit: Key functions and signaling pathways.
Pericytes of the neurovascular unit: Key functions and signaling pathways. Melanie D. Sweeney, et al. Nat Neurosci. ;19(6):771-783. PMC5745011, Figure 5

Astrocytes (top left, green) secrete apolipoprotein E (APOE) 2 and 3 that bind to pericyte lipoprotein LRP1 receptor (bottom, orange) to inhibit downstream CypA-NFκB-MMP-9 pathway. In contrast, APOE4 binds weakly to LRP1, which activates the pro-inflammatory CypA-NFκB-MMP-9 cascade leading to blood-brain barrier (BBB) breakdown. Astrocyte intracellular Ca2+ concentration ([Ca2+]i) increases in response to neuronal factors, for example glutamate, which promotes phospholipase A2 (PLA2)-mediated arachidonic acid (AA) generation. In astrocytes, AA is metabolized into prostaglandin E2 PGE2) via cyclooxtgenase-1 (Cox1), as well as into epoxyeicosotrienoic acids (EET) via cytochrome P450. Astrocytic AA is metabolized into 20-HETE in mural cells via membrane-bound cytochrome P450 4A, which promotes pericyte contraction. PGE2 from astrocytes binds to pericyte EP4 receptor, which alters K+ conductance and promotes pericyte relaxation. Nitric oxide (NO) generated by neurons inhibits cytochrome P450 in astrocytes and cytochrome P450 4A in pericytes to prevent AA to EET and AA to 20-HETE metabolism, respectively. In pericytes, increased cyclic adenosine monophosphate (cAMP) signals via protein kinase A (PKA) to inhibit myosin light chain (MLC) phosphorylation and prevent pericyte contraction. Additionally, pericyte [Ca2+]i increases in response to voltage-gated Ca2+ channels and reactive oxygen species (ROS). Increased [Ca2+]i in pericytes is shown to promote contraction, possibly via downstream signaling through calmodulin (CaM) and MLC kinase (MLCK) which phosphorylates MLC to induce contraction, as shown in VSMCs. Conversely, decreasing [Ca2+]i in pericytes inhibits Ca2+-gated Cl- channels which promotes relaxation. Furthermore, neurotransmitters promote pericyte, relaxation (e.g., glutamate, dopamine, and adenosine) or contraction (e.g., norepinephrine). For example, adenosine signals through adenosine A1 and A2 receptors (A1R, A2R) on pericytes to alter K+ conductance and promote pericyte relaxation.

Possible Mus musculus genes, matched automatically to the figure's text: ap, ci, Lrp1
